References for The Liver Nicotinic/Nicotinamide Transporter (LNNT) Family (TC 9.C.10)

Said, H.M., S.M. Nabokina, K. Balamurugan, Z.M. Mohammed, C. Urbina, and M.L. Kashyap. (2007). Mechanism of nicotinic acid transport in human liver cells: experiments with HepG2 cells and primary hepatocytes. Am. J. Physiol. Cell Physiol. 293: C1773-1778.